Proposed model for the transcriptional regulation of carotenoid metabolism by CsMADS6
The Citrus Transcription Factor CsMADS6 Modulates Carotenoid Metabolism by Directly Regulating Carotenogenic Genes. Suwen Lu, et al. Plant Physiol. 2018 Apr;176(4):2657-2676. PMC5884614, F11

Proposed model for the transcriptional regulation of carotenoid metabolism by CsMADS6. Thick gray arrows indicate the simplified reaction flows in the pathway. The biosynthetic genes encoding enzymes that catalyze the reactions are shown at the sides of the arrows. CsMADS6 coordinately and positively modulates carotenoid metabolism by directly regulating the expression of LCYb1, PSY, PDS, and CCD1. The up-regulated expression of PSY, PDS, and LCYb1, together with the altered expression of other carotenogenic genes, induces carotenoid biosynthesis and directs flux into the β-branch, consequently forming more β,β-carotenoids in the transgenic lines. The up-regulated expression of CCD1 balances carotenoid content and composition and also permits the production of apocarotenoids, such as β-cyclocitral, which may act as retrograde signals that regulate the expression of carotenogenic genes. Moreover, CsMADS6 probably induces the notably high expression of PSY and PDS by an indirect mechanism that involves regulating the expression of HY5, RAP2.2, and PIF1. The feedback regulation by apocarotenoids and the indirect regulation by other TFs (indicated with dashed lines) remain to be determined. This model enriches our understanding of the complex transcriptional regulation of carotenoid metabolism in plants.

Possible Homo sapiens genes, matched automatically to the figure's text: SLC26A4, PIF1, RUNX2
